RPS14: pathway-derived functional interactions
Reactome functional interaction network. Organism: Homo sapiens.

RPS14 acts on [activation, same complex, shared input] BMS1, DCAF13, DDX47, DDX49, DDX52, DHX37, EMG1, FBL, IMP3, IMP4, KRR1, MPHOSPH10, NOC4L, NOP14, NOP56, NOP58, PDCD11, PWP2, RCL1, RRP9, SNU13, TBL3, UTP11, UTP14A, UTP20, UTP25, UTP3, UTP6, WDR3, WDR36, WDR46.
RPS14 acts on [catalysis, same complex, shared input] EEF1A1, EIF2S1, EIF2S2, EIF2S3.
RPS14 acts on and is acted on by [activation, same complex, shared input] NOL6, RRP36, RRP7A, UTP18.
RPS14 acts on and is acted on by [catalysis, same complex, same reaction, shared input] RPS11, RPS13, RPS15A, RPS16, RPS23, RPS24, RPS27, RPS28, RPS3A, RPS5, RPS8.
RPS14 acts on and is acted on by [catalysis, same complex, shared input] FAU, RPL10, RPL10A, RPL11, RPL12, RPL13, RPL13A, RPL14, RPL15, RPL17, RPL18, RPL18A, RPL19, RPL21, RPL22, RPL23, RPL23A, RPL24, RPL26, RPL27, RPL27A, RPL28, RPL29, RPL3, RPL30, RPL31, RPL32, RPL34, RPL35, RPL35A, RPL36, RPL36A, RPL37, RPL37A, RPL38, RPL39, RPL4, RPL41, RPL5, RPL6, RPL7, RPL7A, RPL8, RPL9, RPLP0, RPLP1, RPLP2, RPS10, RPS12, RPS15, RPS17, RPS18, RPS19, RPS2, RPS20, RPS21, RPS25, RPS26, RPS27A, RPS29, RPS3, RPS4X, RPS4Y1, RPS6, RPS7, RPS9, RPSA, UBA52.
RPS14 is acted on by [activation, catalysis] EXOSC10, EXOSC5, MTREX, XRN2.
RPS14 is acted on by [activation, same complex, shared input] CSNK1D, CSNK1E, HEATR1, NOL11, UTP15, UTP4, WDR43, WDR75.
RPS14 is acted on by [activation, shared input] EIF5.
RPS14 is acted on by [activation] BOP1, BUD23, DNAJC3, GRSF1, NCL, NOL12, RBM28, RRP1.
RPS14 is acted on by [catalysis, same complex, shared input] NOB1, SECISBP2.
RPS14 is acted on by [catalysis] C1D, EXOSC1, EXOSC2, EXOSC3, EXOSC4, EXOSC6, EXOSC7, EXOSC8, EXOSC9, MPHOSPH6, SEC11A, SEC11C, SPCS1, SPCS2, SPCS3.
RPS14 is acted on by [expression control] CTCF.
RPS14 is functionally linked, without direction, to [same complex, shared input] CASC3, DDOST, EEFSEC, EIF1AX, EIF3A, EIF3B, EIF3C, EIF3D, EIF3E, EIF3F, EIF3G, EIF3H, EIF3I, EIF3J, EIF3K, EIF3L, EIF3M, EIF4A1, EIF4A2, EIF4A3, EIF4B, EIF4E, EIF4G1, EIF4H, EIF5B, ETF1, FCF1, GSPT1, GSPT2, IMPACT, MAGOH, MAGOHB, NCBP1, NCBP2, PABPC1, PPP2CA, PPP2R1A, PPP2R2A, RBM8A, RNPS1, RPN1, RPN2, SEC61B, SEC61G, SMG1, SMG5, SMG6, SMG7, SMG8, SMG9, SRP14, SRP19, SRP54, SRP68, SRP72, SRP9, SRPRA, SRPRB, SSR1, SSR2, SSR3, SSR4, TRAM1, UPF1, UPF2, UPF3A, UPF3B.
RPS14 is functionally linked, without direction, to [same complex] BYSL, EIF2AK4, GCN1, LTV1, PNO1, RIOK1, RIOK2, RPP14, RPP21, RPP25, RPP30, RPP38, RPP40, TSR1.
RPS14 is functionally linked, without direction, to [same reaction] FTSJ3, NIP7, RPS27L.
RPS14 is functionally linked, without direction, to [shared input] DCP1A, EEF2, PNRC2, RIOK3.